Possible Homo sapiens genes, matched automatically to the figure's text: AIMP2, IRF6, APP, SUCLA2, IL1A, IL1B, IL6, TNF, MAPK1, MAPK3, MAPK11, MAPK12, MAPK13, MAPK14, MAPK8, MAPK9, MAPK10, CRK, GRAP2, AHSA1, POLDIP2, HTR1A, HTR2A, BDNF, HTR7, HTR2B, ADRA1D, SEMA6A

Caption: Reciprocal regulation between neuroinflammatory signaling and serotonergic transmission mediated by microglia and neurons. Pathological stimuli such as amyloid-β (Aβ) and lipopolysaccharide (LPS) activate microglia, leading to the release of pro-inflammatory cytokines including TNF-α, IL-1β, and IL-6. These cytokines stimulate intracellular signaling cascades such as p38 MAPK, which upregulates the expression of the serotonin transporter (SERT) in neurons, resulting in excessive serotonin (5-HT) reuptake and decreased extracellular 5-HT availability. Meanwhile, inflammatory signals also suppress the expression of tryptophan hydroxylase 2 (TPH2), the rate-limiting enzyme in 5-HT synthesis, further compromising serotonergic tone. Notably, SERT is subject to complex regulation under inflammatory conditions: while cytokines can enhance its expression via MAPK activation, Aβ has been shown to exert an opposing effect by downregulating SERT, indicating complex modulation of SERT.Conversely, 5-HT released into the synaptic cleft can act on specific receptors expressed on microglia to suppress their activation. Activation of the 5-HT1A receptor inhibits the cAMP–PKA signaling pathway, while 5-HT2B receptor engagement promotes β-arrestin2-dependent signaling. These receptor-mediated pathways collectively contribute to dampening microglial inflammatory responses. This bidirectional interaction reflects a dynamic feedback loop through which inflammation alters serotonergic homeostasis, while serotonergic signaling in turn modulates microglial activation states
Paper: Bidirectional crosstalk between microglia and serotonin signaling in neuroinflammation and CNS disorders. Yangchen Zheng, et al. Front Immunol. 2025;16(NA). PMC12417188, F1
Pathway figure: Reciprocal regulation between neuroinflammatory signaling and serotonergic transmission mediated by microglia and neurons
